Jmjd5: innate immunity interactions
Curated in InnateDB. Organism: Mus musculus.

- Jmjd5 interacts with Cdkn1a (physical association; Cdkn1a dna). chromatin immunoprecipitation assay, fibroblast, embryonic fibroblast cell line, PMID 26334721
- TP53 interacts with Jmjd5 (physical association). anti tag coimmunoprecipitation, epithelial cell, embryonic kidney cell line, PMID 26334721